Undecaprenyl-diphospho-N-acetylmuramoyl-(N-acetylglucosamine)-L-alanyl-D-glutamyl-L-lysyl-D-alanyl-D-alanine (cpd03487) in ModelSEED biochemistry

formula C94H153N8O26P2, charge -3, mass 1871.0

Synonyms: Undecaprenyl-diphospho-N-acetylmuramoyl-(N-acetylglucosamine)-L- alanyl-D-glutamyl-L-lysyl-D-alanyl-D-alanine

BiGG uaaAgla

Formed in:
- UDP-N-acetylglucosamine + N-acetylmuramoyl-L-alanyl-D-glutamyl-L-lysyl-D-alanyl-D-alanine-diphosphoundecaprenol <=> UDP + H+ + Undecaprenyl-diphospho-N-acetylmuramoyl-(N-acetylglucosamine)-L-alanyl-D-glutamyl-L-lysyl-D-alanyl-D-alanine (rxn03405)
Consumed in:
- ATP + NH3 + Undecaprenyl-diphospho-N-acetylmuramoyl-(N-acetylglucosamine)-L-alanyl-D-glutamyl-L-lysyl-D-alanyl-D-alanine <=> ADP + Phosphate + H+ + Undecaprenyl-diphospho-N-acetylmuramoyl-(N-acetylglucosamine)-L-alanyl-D-glutaminyl-L-lysyl-D-alanyl-D-alanine (rxn03406, EC 6.3.1.2)
- Undecaprenyl-diphospho-N-acetylmuramoyl-(N-acetylglucosamine)-L-alanyl-D-glutamyl-L-lysyl-D-alanyl-D-alanine <=> H+ + Bactoprenyl diphosphate + peptidoglycan subunit (for Mycobacterium tuberculosis) (rxn10777)
- Undecaprenyl-diphospho-N-acetylmuramoyl-(N-acetylglucosamine)-L-alanyl-D-glutamyl-L-lysyl-D-alanyl-D-alanine <=> Bactoprenyl diphosphate + peptidoglycan-subunit--for-Mycobacterium-tuberculosis-TB1 (rxn13531)